Organism: Corynebacterium kroppenstedtii (strain DSM 44385 / JCM 11950 / CIP 105744 / CCUG 35717)

Member: Biotin biosynthesis bifunctional protein BioWF, gene bioWF (ckrop_1506), UniProt C4LK80, EC 6.2.1.14, 2.3.1.47
  heptanedioate + ATP + CoA = 6-carboxyhexanoyl-CoA + AMP + diphosphate [RHEA:14781]
  6-carboxyhexanoyl-[ACP] + L-alanine + H(+) = (8S)-8-amino-7-oxononanoate + holo-[ACP] + CO2 [RHEA:42288]
  Cofactors: Mg(2+), pyridoxal 5'-phosphate
  Function: Catalyzes both the decarboxylative condensation of pimeloyl-[acyl-carrier protein] and L-alanine to produce 8-amino-7-oxononanoate (AON), [acyl-carrier protein], and carbon dioxide, and the transformation of pimelate into pimeloyl-CoA with concomitant hydrolysis of ATP to AMP.

Sub-pathway: biotin from 7,8-diaminononanoate
Step 1 of 2: ATP-dependent dethiobiotin synthetase BioD, gene bioD (ckrop_0862), UniProt C4LIG1, EC 6.3.3.3
  (7R,8S)-7,8-diammoniononanoate + CO2 + ATP = (4R,5S)-dethiobiotin + ADP + phosphate + 3 H(+) [RHEA:15805]
  Cofactors: Mg(2+)
  Location: Cytoplasm
  Function: Catalyzes a mechanistically unusual reaction, the ATP-dependent insertion of CO2 between the N7 and N8 nitrogen atoms of 7,8-diaminopelargonic acid (DAPA, also called 7,8-diammoniononanoate) to form a ureido ring.
  Evidence for the pathway: by sequence model

Pathway: biotin biosynthesis (cofactor biosynthesis) in Corynebacterium kroppenstedtii (strain DSM 44385 / JCM 11950 / CIP 105744 / CCUG 35717).
